IGHV1OR21-1 (Homo sapiens): relations recorded in Comparative Toxicogenomics Database

IGHV1OR21-1 is affected by ethanol [PMID 29432896]; temozolomide [PMID 31758290].